Relations of Homo sapiens AK8 in HumanCyc, through Pathway Commons
The pairs below are inferred automatically from reactions and complexes. Any citations are for those, not for the pair itself.

AK8 catalyses a step that follows the step catalysed by AACS; AARS1; AARS2; ACSBG1; ACSBG2; ACSF3 [PMID 21846720]; ACSL1 [PMID 10548543]; ACSL3; ACSL6 [PMID 15655248]; ACSM1 [PMID 10434065, 11470804]; ACSM3; ACSM4; ACSM5; ACSM6; ACSS1; ACSS2 [PMID 10843999]; ACSS3; ADPGK; ADPRM; ASNS [PMID 2564390]; ASS1 [PMID 518841, 6766737]; BPNT1 [PMID 10224133]; BPNT2 [PMID 21549350]; CARS1; CARS2.
AK8 catalyses a step that follows the step catalysed by CTU1 [PMID 19151091]; CTU2 [PMID 19151091]; DARS1; DARS2; EARS2; ENPP1; ENPP3; ENTPD1 [PMID 8529670, 8955160]; ENTPD3; ENTPD8; EPRS1 [PMID 1556743, 1988429, 2227938, 3290852, 8188258]; FARS2; FARSA; FARSB; FHIT; GARS1; GPHN [PMID 11095995]; HARS1; HARS2; IARS1; IARS2; KARS1; LARS1; LARS2; MARS1.
AK8 catalyses a step that follows the step catalysed by MARS2; NADSYN1 [PMID 12547821]; NARS1; NARS2; NUDT5; NUDT9; PARS2; PPCS [PMID 11923312]; PRPS1 [PMID 8253776]; PRPS1L1; PRPS2 [PMID 8253776]; QARS1; RARS1; RARS2; SARS1; SARS2; SEPHS1; SEPHS2; SLC27A2 [PMID 10198260, 21683154]; SLC27A4 [PMID 15653672]; SLC27A5; TARS1; TARS2; TARS3; TKFC [PMID 4688871].
AK8 catalyses a step that follows the step catalysed by TPK1; TRPM2; VARS1; VARS2; WARS1; WARS2; YARS1; YARS2.
AK8 catalyses a step that precedes the step catalysed by ADPGK; ATP5F1A [PMID 12110673]; ATP5F1B [PMID 12110673]; ATP5F1C [PMID 12110673]; ATP5F1D [PMID 12110673]; ATP5F1E [PMID 12110673]; ATP5MC1 [PMID 12110673]; ATP5MC2 [PMID 12110673]; ATP5MC3 [PMID 12110673]; ATP5ME [PMID 12110673]; ATP5MF [PMID 12110673]; ATP5MG [PMID 12110673]; ATP5PB [PMID 12110673]; ATP5PD [PMID 12110673]; ATP5PF [PMID 12110673]; ATP5PO [PMID 12110673]; ATP6V0A1 [PMID 9572882, 9916796, 10888887, 18157129, 18632794, 19113919]; ATP6V0B [PMID 9572882, 9916796, 10888887, 18157129, 18632794, 19113919]; ATP6V0C [PMID 9572882, 9916796, 10888887, 18157129, 18632794, 19113919]; ATP6V0D1 [PMID 9572882, 9916796, 10888887, 18157129, 18632794, 19113919]; ATP6V0E1 [PMID 9572882, 9916796, 10888887, 18157129, 18632794, 19113919]; ATP6V1A [PMID 9572882, 9916796, 10888887, 18157129, 18632794, 19113919]; ATP6V1B2 [PMID 9572882, 9916796, 10888887, 18157129, 18632794, 19113919]; ATP6V1C1 [PMID 9572882, 9916796, 10888887, 18157129, 18632794, 19113919]; ATP6V1D [PMID 9572882, 9916796, 10888887, 18157129, 18632794, 19113919].
AK8 catalyses a step that precedes the step catalysed by ATP6V1E1 [PMID 9572882, 9916796, 10888887, 18157129, 18632794, 19113919]; ATP6V1F [PMID 9572882, 9916796, 10888887, 18157129, 18632794, 19113919]; ATP6V1G1 [PMID 9572882, 9916796, 10888887, 18157129, 18632794, 19113919]; ATP6V1H [PMID 9572882, 9916796, 10888887, 18157129, 18632794, 19113919]; ATPAF1 [PMID 12110673]; ATPAF2 [PMID 12110673]; MT-ATP6 [PMID 12110673]; MT-ATP8 [PMID 12110673]; PKLR [PMID 3126495]; PKM [PMID 1854723]; VPS9D1 [PMID 12110673].